Reactions and enzymes of one metabolic pathway
1. carbamoyl phosphate + L-ornithine = phosphate + L-citrulline
   enzyme: ornithine carbamoyltransferase (EC 2.1.3.3) [Homo sapiens OTC; Mus musculus Otc; Saccharomyces cerevisiae S288C ARG3; Escherichia coli K-12 argI, argF; Arabidopsis thaliana OTC; Bacillus subtilis subsp. subtilis str. 168 argF]; putrescine carbamoyltransferase (EC 2.1.3.6); agmatine deiminase (EC 3.5.3.12) [Arabidopsis thaliana AIH]
   note: natural substrates
   ids: KEGG R01398; MetaCyc ORNCARBAMTRANSFER-RXN; SABIO-RK 98; BRENDA BR43950,BS140887
2. carbamate + H+ = NH3 + CO2
   enzyme: cyanase (EC 4.2.1.104) [Escherichia coli K-12 cynS; Arabidopsis thaliana CYN]; ureidoacrylate amidohydrolase (EC 3.5.1.110) [Escherichia coli K-12 rutB];  (EC SPONTANEOUS)
   note: spontaneous   the second step of two-step reaction (see R12625, R09980+R07316 / R12623, R12624+R07316 / R10079, R03546+R07316); natural substrates
   ids: KEGG R07316; MetaCyc RXN0-5222; BRENDA BR48802
3. ATP + carbamate = ADP + carbamoyl phosphate
   enzyme: biotin carboxylase (EC 6.3.4.14) [Saccharomyces cerevisiae S288C ACC1, HFA1; Escherichia coli K-12 accC; Arabidopsis thaliana ACC1, ACC2, CAC2; Bacillus subtilis subsp. subtilis str. 168 accC1, accC2]; carbamoyl-phosphate synthase (ammonia) (EC 6.3.4.16) [Homo sapiens CPS1, CAD; Mus musculus Cps1, Cad; Saccharomyces cerevisiae S288C CPA2, URA2; Escherichia coli K-12 carB; Arabidopsis thaliana CARB; Bacillus subtilis subsp. subtilis str. 168 pyrAB, carB]; carbamoyl-phosphate synthase (glutamine-hydrolysing) (EC 6.3.5.5) [Homo sapiens CAD; Mus musculus Cad; Saccharomyces cerevisiae S288C CPA1, CPA2, URA2; Escherichia coli K-12 carA, carB; Arabidopsis thaliana CARA, CARB; Bacillus subtilis subsp. subtilis str. 168 pyrAA, pyrAB, carA, carB]; no enzyme assigned; carbamate kinase (EC 2.7.2.2) [Escherichia coli K-12 allK]
   note: the first step of the two-step reaction (see R00150, R01395+R12185)   the last step of the multi-step reaction (see R00575, R00256+R10948+R10949+R01395); natural substrates, multi-step reaction
   ids: KEGG R01395; MetaCyc RXN-14196; SABIO-RK 1589; BRENDA BR51479
Gene names in square brackets are Swiss-Prot proteins with that EC number.

Pathway: L-citrulline degradation (MetaCyc pathway; reactions matched in BKMS-react)